Pathway figure: Regulation of Abl signaling by Notch
Paper: Tyrosine phosphorylation and proteolytic cleavage of Notch are required for non-canonical Notch/Abl signaling in Drosophila axon guidance. Ramakrishnan Kannan, et al. Development. 2018 Jan 15;145(2):dev151548. PMC5825841, F8
Candidate Drosophila melanogaster genes, from OCR of the figure and alias matching: trio, ecd, Abl, Abi

Caption: Model for regulation of Abl signaling by Notch. Prior to ligand activation, Notch is bound to Dab and Trio. This population of Notch protein is phosphorylated on tyrosine (Y-P). Dab localizes Abl and stimulates its kinase activity (; ); Trio stimulates Rac signaling. After binding to ligand (Delta) and proteolytic cleavage (Kuzbanian and Presenilin), Notch ICD is released from the plasma membrane and traffics away while remaining bound to Dab and Trio. This disrupts Abl signaling complexes (red X) by physically displacing the upstream regulatory components from their direct targets, thereby suppressing Abl pathway signaling.
